A lipid-related gene of Homo sapiens (LIPID MAPS Proteome Database).

Summary: This gene encodes a member of the acyl-coenzyme A binding domain containing protein family. All family members contain the conserved acyl-Coenzyme A binding domain, which binds acyl-CoA thiol esters. They are thought to play roles in acyl-CoA dependent lipid metabolism. Multiple transcript variants encoding different isoforms have been found for this gene. [provided by RefSeq, Oct 2008]
Function: Binds medium- and long-chain acyl-CoA esters and may function as an intracellular carrier of acyl-CoA esters.
Similarity: Contains 1 ACB (acyl-CoA-binding) domain.
GO function: fatty-acyl-CoA binding (IEA); lipid binding (IEA)
Domains: Acyl-CoA-binding protein, ACBP; Acyl-CoA-binding protein, ACBP, conserved site; FERM/acyl-CoA-binding protein, 3-helical bundle

The entry described above is ACBD4, acyl-CoA binding domain containing 4 (Homo sapiens).